Hydroxyproline degradation, trans-4-hydroxy-L-proline => 2-oxoglutarate
KEGG module M00948
Class: Pathway modules > Amino acid metabolism > Other amino acid metabolism

[Reaction steps]
Step 1: Hydroxyproline => cis-4-Hydroxy-D-proline. Hydroxyproline <=> cis-4-Hydroxy-D-proline (R03296, EC 5.1.1.8); catalysed by 4-hydroxyproline epimerase (lhpA, K12658).
Step 2: cis-4-Hydroxy-D-proline => 1-Pyrroline-4-hydroxy-2-carboxylate. cis-4-Hydroxy-D-proline + Acceptor <=> 1-Pyrroline-4-hydroxy-2-carboxylate + Reduced acceptor (R11428, EC 1.5.99.-); catalysed by D-hydroxyproline dehydrogenase (lhpB, K21060), D-hydroxyproline dehydrogenase subunit beta (lhpB, K21061), D-hydroxyproline dehydrogenase subunit alpha (lhpC, K22549), D-hydroxyproline dehydrogenase subunit gamma (lhpD, K22550).
Step 3: 1-Pyrroline-4-hydroxy-2-carboxylate => 2,5-Dioxopentanoate. 1-Pyrroline-4-hydroxy-2-carboxylate + H2O <=> 2,5-Dioxopentanoate + Ammonia (R02280, EC 3.5.4.22); catalysed by 1-pyrroline-4-hydroxy-2-carboxylate deaminase (lhpC, K21062).
Step 4: 2,5-Dioxopentanoate => 2-Oxoglutarate. 2,5-Dioxopentanoate + NADP+ + H2O <=> 2-Oxoglutarate + NADPH + H+ (R00264, EC 1.2.1.26, 1.2.1.3); catalysed by 2,5-dioxopentanoate dehydrogenase (aldH, K13877).

[Required orthologs, block by block]
Step 1: 4-hydroxyproline epimerase (lhpA, K12658)
Step 2: D-hydroxyproline dehydrogenase (lhpB, K21060) or [complex of D-hydroxyproline dehydrogenase subunit alpha (lhpC, K22549) + D-hydroxyproline dehydrogenase subunit beta (lhpB, K21061) + D-hydroxyproline dehydrogenase subunit gamma (lhpD, K22550)]
Step 3: 1-pyrroline-4-hydroxy-2-carboxylate deaminase (lhpC, K21062)
Step 4: 2,5-dioxopentanoate dehydrogenase (aldH, K13877)

[Logical definition]
K12658 (K21060,K22549+K21061+K22550) K21062 K13877

[Pathways]
* D-Amino acid metabolism (map00470)
* Metabolic pathways (map01100)

[References]
* Watanabe S et al. Identification and characterization of D-hydroxyproline dehydrogenase and Delta1-pyrroline-4-hydroxy-2-carboxylate deaminase involved in novel L-hydroxyproline metabolism of bacteria: metabolic convergent evolution. J Biol Chem 287:32674-88 (2012) doi:10.1074/jbc.M112.374272
